(R)-mevalonate biosynthesis in Pyrobaculum islandicum (strain DSM 4184 / JCM 9189 / GEO3)

Class: Metabolic intermediate biosynthesis

Sub-pathway: (R)-mevalonate from acetyl-CoA
Step 2 of 3: Hydroxymethylglutaryl-CoA synthase, gene Pisl_0811, UniProt A1RSQ5, EC 2.3.3.10
  acetoacetyl-CoA + acetyl-CoA + H2O => (3S)-3-hydroxy-3-methylglutaryl-CoA + CoA + H(+) [RHEA:10188]
  Evidence for the pathway: by sequence model
